Compound: Thiodiacetic acid
KEGG compound C14872

Properties
  Formula: C4H6O4S
  Exact mass: 149.9987
  Mol weight: 150.16

Reactions
  S-(Formylmethyl)glutathione <=> Thiodiacetic acid (R07114)

Pathways
  Metabolism of xenobiotics by cytochrome P450 (map00980)

Cross-references
  CAS: 123-93-3
  PubChem: 17395870
  ChEBI: 35012
  PDB-CCD: 9X6[PDBj]
  J-GLOBAL: J5.546H
